Olfr1080 (MGI:MGI:3030914)
GO-CAM causal activity model. Organism: Mus musculus.

Annotated activities:
- Or8k33 acts causally upstream of or within G protein-coupled receptor signaling pathway [PMID 14611657]
- Or8k33 acts causally upstream of or within sensory perception of smell [PMID 14611657]
- Or8k33 has olfactory receptor activity [PMID 14611657]
Other statements:
- Or8k33 (located in membrane) [PMID 14611657]